Organism: Bacillus subtilis 168
Source: DBTBS 4.1

Genes
Genes Synonyms Direction Genome position Function COG ID
pspA ydjF + 671245..671928 COG1842KT
ydjG
+ 671994..673019 COG1198L
ydjH
+ 673019..673783 COG1512R
ydjI
+ 673814..674785 COG4260S

Operon evidence: Northern blotting (3.6 kb transcript)
Reference: Serizawa M, et al. (2004), Wiegert T, et al. (2001), Kasahara Y, et al. (1997)
Comments: The readthrough terminator downstream of pspA leads to a 0.7 kb transcript.

Promoters

Binding factor Regulation Location Absolute position Binding seq.(cis-element) Experimental evidence
SigW Promoter -40:+5 671169..671213 AAAAGTGAAACTTTTAACGATAATAAATAGTATATGTAACAAGGG Wiegert T, et al. (2001): AR PE DB RG
Cao M, et al. (2002): ROMA AR RG PE RO
Cao M, et al. (2002): AR

Terminator

Terminator sequence Absolute position Position from stop codon Free energy [kcal/mol] Downstream of
GAAAAGTCCGGAGTGATCAGCACTCGGGACTTTTTTATTTAGGAG
     >>>>>>>>>>     <<<<<<<<<<
674803..674827
18..42
-15.0
ydjI
AGGAGGCCGCAGCTTTCGGCTGCGGCGTCATTTTATCATAA
     >>>>>>>>>   <<<<<<<<<
671939..671959
11..31
-21.5
pspA

Regulated operon: pspA-ydjGHI
